Memotine hydrochloride (USAN)
KEGG drug D04906

## Properties
* Formula: C17H17NO2. HCl
* Exact mass: 303.1026
* Mol weight: 303.78

## Efficacy
* Antiviral

## Cross-references
* CAS: 10540-97-3
* PubChem: 47206666
* LigandBox: D04906
* NIKKAJI: J244.768A
